MNXR97003: L cystine uptake via ABC system periplasm

Reaction: H(+) [side 1] + ADP [side 1] + L-cystine [side 1] + phosphate [side 1] = ATP [side 1] + L-cystine [side 2] + H2O [side 1]
Mass and charge balanced. Transport between compartments.
Compounds:
- H(+) (MNXM1; mnx:PROTON), H, charge 1, SMILES [H+]
- ADP (MNXM40333; chebi:456216), C10H12N5O10P2, charge -3, SMILES NC1=NC=NC2=C1N=CN2[C@@H]1O[C@H](COP(=O)([O-])OP(=O)([O-])[O-])[C@@H](O)[C@H]1O
- L-cystine (MNXM927; chebi:35491), C6H12N2O4S2, charge 0, SMILES [NH3+][C@@H](CSSC[C@H]([NH3+])C(=O)[O-])C(=O)[O-]
- phosphate (MNXM9; chebi:43474), HO4P, charge -2, SMILES [H]OP(=O)([O-])[O-]
- ATP (MNXM3; chebi:30616), C10H12N5O13P3, charge -4, SMILES NC1=NC=NC2=C1N=CN2[C@@H]1O[C@H](COP(=O)([O-])OP(=O)([O-])OP(=O)([O-])[O-])[C@@H](O)[C@H]1O
- H2O (WATER; mnx:WATER), H2O, charge 0, SMILES [H]O[H]
EC numbers: 3.6.3.21 (Transferred entry: 7.4.2.1); 3.A.1.3.-; 7.4.2.12 (ABC-type cystine transporter); 7.4.2.k

The same reaction in each source database:
- BiGG CYSIabcpp (L cystine uptake via ABC system periplasm): ADP C10H12N5O10P2 [cytosol] + H+ [cytosol] + Phosphate [cytosol] + L Cystine C6H12N2O4S2 [cytosol] = ATP C10H12N5O13P3 [cytosol] + H2O H2O [cytosol] + L Cystine C6H12N2O4S2 [periplasm]
- MetaCyc TRANS-RXN-331: cystine [outside] + ATP [inside] + H2O [inside] => cystine [inside] + ADP [inside] + phosphate [inside] + H+ [inside]
- ModelSEED rxn10415 (L-cystine transport via ABC system; CYSTabc): H2O [inside] + ATP [inside] + L-Cystine [outside] = ADP [inside] + Phosphate [inside] + H+ [inside] + L-Cystine [inside]
- ModelSEED rxn11080 (L-cystine transport via ABC system; rbs_214): H2O [inside] + ATP [inside] + L-Cystine [outside] = ADP [inside] + Phosphate [inside] + H+ [inside] + L-Cystine [inside]
- ModelSEED rxn42130: H2O [inside] + ATP [inside] + Cystine [outside] = ADP [inside] + Phosphate [inside] + H+ [inside] + Cystine [inside]
